Pathway figure: Fibroblast growth factor 7 alleviates myocardial infarction by improving oxidative stress via PI3KA/AKT-mediated regulation of Nrf2 and HXK2
Paper: Fibroblast growth factor 7 alleviates myocardial infarction by improving oxidative stress via PI3Kα/AKT-mediated regulation of Nrf2 and HXK2. Lin Mei, et al. Redox Biol. 2022 Oct;56:102468. PMC9482143, F9

Caption: Schematic illustrating the effects of FGF7 alleviates myocardial infarction by decreasing oxidative stress via PI3Kα/AKT mediated regulation of Nrf2 and HXK2. In the condition of myocardial infarction, the function of mitochondrial was disrupted, and produces large amounts of ROS to cause cell apoptosis. FGF7 attenuated myocardial infarction via promoting Nrf2 nuclear translocation and mitochondrial HXK2 localization via PI3Kα/AKT signaling pathway to scavenge excessive ROS and inhibit the production of ROS to against cell apoptosis ultimately.
